Zymosan
Bos taurus, Comparative Toxicogenomics Database, MeSH D015054

Zymosan results in increased activity of protein:
- MAPK14 (PMID 17984584)

Zymosan results in increased phosphorylation of protein:
- MAPK3 (PMID 14678198)

Zymosan affects the localization of protein:
- NCF1 (PMID 17339755)

Zymosan affects the localization of protein modified form:
- ORM1 (PMID 18584879)

Interactions in context:
- TNF protein promotes the reaction [Zymosan affects the localization of NCF1 protein] (PMID 17339755)

Effects on cell and tissue processes:
- [Zymosan results in increased positive regulation of extracellular matrix constituent secretion] which results in increased DNA transport, in Neutrophils, Extracellular Traps (PMID 32659472)
- Zymosan results in increased positive regulation of extracellular matrix constituent secretion, in Neutrophils, Extracellular Traps (PMID 32659472)
- Zymosan results in increased positive regulation of reactive oxygen species biosynthetic process, in Neutrophils (PMID 32659472)
